Reaction: H(+) + 4-chlorobiphenyl + O2 + NADPH = (1S,2R)-3-(4-chlorophenyl)cyclohexa-3,5-diene-1,2-diol + NADP(+)
Mass and charge balanced.
Compounds:
- H(+) (MNXM1; mnx:PROTON), H, charge 1, SMILES [H+]
- 4-chlorobiphenyl (MNXM6875; chebi:27757), C12H9Cl, charge 0, SMILES ClC1=CC=C(C2=CC=CC=C2)C=C1
- O2 (MNXM735438; chebi:15379), O2, charge 0, SMILES O=O
- NADPH (MNXM738702; chebi:57783), C21H26N7O17P3, charge -4, SMILES NC(=O)C1=CN([C@@H]2O[C@H](COP(=O)([O-])OP(=O)([O-])OC[C@H]3O[C@@H](N4C=NC5=C4N=CN=C5N)[C@H](OP(=O)([O-])[O-])[C@@H]3O)[C@@H](O)[C@H]2O)C=CC1
- (1S,2R)-3-(4-chlorophenyl)cyclohexa-3,5-diene-1,2-diol (MNXM5360; chebi:28974), C12H11ClO2, charge 0, SMILES O[C@@H]1C(C2=CC=C(Cl)C=C2)=CC=C[C@@H]1O
- NADP(+) (MNXM5; chebi:58349), C21H25N7O17P3, charge -3, SMILES NC(=O)C1=CC=C[N+]([C@@H]2O[C@H](COP(=O)([O-])OP(=O)([O-])OC[C@H]3O[C@@H](N4C=NC5=C4N=CN=C5N)[C@H](OP(=O)([O-])[O-])[C@@H]3O)[C@@H](O)[C@H]2O)=C1

The same reaction in each source database:
- KEGG: 4-Chlorobiphenyl + Oxygen + NADPH + H+ <=> cis-2,3-Dihydro-2,3-dihydroxy-4'-chlorobiphenyl + NADP+
- ModelSEED: NADPH + O2 + H+ + 4-Chlorobiphenyl = NADP + cis-2,3-Dihydro-2,3-dihydroxy-4'-chlorobiphenyl

Names: R05262; biphenyl 2,3-dioxygenase
EC numbers: 1.14.12.18 (biphenyl 2,3-dioxygenase)
Source identifiers: KEGG R05262, ModelSEED rxn03574
MetaNetX MNXR109435
